D-cellotriono-1,5-lactone (cpd38374) in ModelSEED biochemistry

formula C18H30O16, charge 0; SMILES O=C1O[C@H](CO)[C@@H](O[C@@H]2O[C@H](CO)[C@@H](O[C@@H]3O[C@H](CO)[C@@H](O)[C@H](O)[C@H]3O)[C@H](O)[C@H]2O)[C@H](O)[C@H]1O; InChIKey OJYJVXIGXVWXKV-REIOPUSASA-N

Synonyms: beta-D-glucopyranosyl-(1->4)-beta-D-glucopyranosyl-(1->4)-D-glucono-1,5-lactone

ChEBI 143171

Formed in:
- O2 + Cellotriose => H2O2 + D-cellotriono-1,5-lactone (rxn54702)
Consumed in:
- H2O + D-cellotriono-1,5-lactone <=> H+ + D-cellotrionate (rxn54711)